Choline (part 21 of 28)
Mus musculus, Comparative Toxicogenomics Database, MeSH D002794

- [Methionine deficiency co-treated with Choline deficiency co-treated with Folic Acid deficiency] results in increased methylation of RNF146 gene (PMID 20938992)
- [Methionine deficiency co-treated with Choline deficiency co-treated with Folic Acid deficiency] results in increased expression of RNF180 mRNA (PMID 20938992)
- [Methionine deficiency co-treated with Choline deficiency co-treated with Folic Acid deficiency] results in decreased methylation of RNF207 gene (PMID 20938992)
- [Methionine deficiency co-treated with Choline deficiency co-treated with Folic Acid deficiency] results in decreased methylation of RNF208 gene (PMID 20938992)
- [Methionine deficiency co-treated with Choline deficiency co-treated with Folic Acid deficiency] results in decreased methylation of RNF34 gene (PMID 20938992)
- [Methionine deficiency co-treated with Choline deficiency co-treated with Folic Acid deficiency] results in decreased methylation of RNF38 gene (PMID 20938992)
- [Methionine deficiency co-treated with Choline deficiency co-treated with Folic Acid deficiency] results in decreased methylation of RNF4 gene (PMID 20938992)
- [Methionine deficiency co-treated with Choline deficiency co-treated with Folic Acid deficiency] results in decreased methylation of RNF44 gene (PMID 20938992)
- [Methionine deficiency co-treated with Choline deficiency co-treated with Folic Acid deficiency] results in increased methylation of RNF6 gene (PMID 20938992)
- [Methionine deficiency co-treated with Choline deficiency co-treated with Folic Acid deficiency] results in decreased methylation of RNF8 gene (PMID 20938992)
- [Methionine deficiency co-treated with Choline deficiency co-treated with Folic Acid deficiency] results in increased methylation of RNPEP gene (PMID 20938992)
- [Methionine deficiency co-treated with Choline deficiency co-treated with Folic Acid deficiency] results in decreased methylation of RO60 gene (PMID 20938992)
- [Methionine deficiency co-treated with Choline deficiency co-treated with Folic Acid deficiency] results in increased expression of ROBO2 mRNA (PMID 20938992)
- [Methionine deficiency co-treated with Choline deficiency co-treated with Folic Acid deficiency] results in increased methylation of RORA gene (PMID 20938992)
- [Methionine deficiency co-treated with Choline deficiency co-treated with Folic Acid deficiency] results in increased methylation of RORB gene (PMID 20938992)
- [Methionine deficiency co-treated with Choline deficiency co-treated with Folic Acid deficiency] results in increased expression of RPGR mRNA (PMID 20938992)
- [Methionine deficiency co-treated with Choline deficiency co-treated with Folic Acid deficiency] results in increased expression of RPL21 mRNA (PMID 20938992)
- [Methionine deficiency co-treated with Choline deficiency co-treated with Folic Acid deficiency] results in increased expression of RPL27A mRNA (PMID 20938992)
- [Methionine deficiency co-treated with Choline deficiency co-treated with Folic Acid deficiency] results in decreased methylation of RPL30 gene (PMID 20938992)
- [Methionine deficiency co-treated with Choline deficiency co-treated with Folic Acid deficiency] results in increased expression of RPL31 mRNA (PMID 20938992)
- [Methionine deficiency co-treated with Choline deficiency co-treated with Folic Acid deficiency] results in decreased methylation of RPL9 gene (PMID 20938992)
- [Methionine deficiency co-treated with Choline deficiency co-treated with Folic Acid deficiency] results in decreased methylation of RPS15 gene (PMID 20938992)
- [Methionine deficiency co-treated with Choline deficiency co-treated with Folic Acid deficiency] results in increased expression of RPS20 mRNA (PMID 20938992)
- [Methionine deficiency co-treated with Choline deficiency co-treated with Folic Acid deficiency] results in increased expression of RPS24 mRNA (PMID 20938992)
- [Methionine deficiency co-treated with Choline deficiency co-treated with Folic Acid deficiency] results in decreased methylation of RPS26 gene (PMID 20938992)
- [Methionine deficiency co-treated with Choline deficiency co-treated with Folic Acid deficiency] results in decreased methylation of RPS4X gene (PMID 20938992)
- [Methionine deficiency co-treated with Choline deficiency co-treated with Folic Acid deficiency] results in increased expression of RPS6 mRNA (PMID 20938992)
- [Methionine deficiency co-treated with Choline deficiency co-treated with Folic Acid deficiency] results in increased expression of RPS6KA3 mRNA (PMID 20938992)
- [Methionine deficiency co-treated with Choline deficiency co-treated with Folic Acid deficiency] results in increased methylation of RPS6KC1 gene (PMID 20938992)
- [Methionine deficiency co-treated with Choline deficiency co-treated with Folic Acid deficiency] results in decreased methylation of RPS7 gene (PMID 20938992)
- [Methionine deficiency co-treated with Choline deficiency co-treated with Folic Acid deficiency] results in increased expression of RPSA mRNA (PMID 20938992)
- [Methionine deficiency co-treated with Choline deficiency co-treated with Folic Acid deficiency] results in increased expression of RPUSD1 mRNA (PMID 20938992)
- [Methionine deficiency co-treated with Choline deficiency co-treated with Folic Acid deficiency] results in increased expression of RRAD mRNA (PMID 20938992)
- [Methionine deficiency co-treated with Choline deficiency co-treated with Folic Acid deficiency] results in decreased methylation of RRAGC gene (PMID 20938992)
- [Methionine deficiency co-treated with Choline deficiency co-treated with Folic Acid deficiency] results in increased expression of RRAGD mRNA (PMID 20938992)
- [Methionine deficiency co-treated with Choline deficiency co-treated with Folic Acid deficiency] results in decreased expression of RRBP1 mRNA (PMID 20938992)
- [Methionine co-treated with Choline co-treated with Folic Acid co-treated with Betaine co-treated with Vitamin B 12 co-treated with Zinc co-treated with Phenobarbital] results in increased expression of RRM2 mRNA (PMID 33549593)
- [Methionine deficiency co-treated with Choline deficiency co-treated with Folic Acid deficiency] results in decreased methylation of RRP1 gene (PMID 20938992)
- [Methionine deficiency co-treated with Choline deficiency co-treated with Folic Acid deficiency] results in decreased methylation of RSF1 gene (PMID 20938992)
- [Methionine deficiency co-treated with Choline deficiency co-treated with Folic Acid deficiency] results in decreased methylation of RSPH1 gene (PMID 20938992)
- [Methionine deficiency co-treated with Choline deficiency co-treated with Folic Acid deficiency] results in decreased methylation of RTBDN gene (PMID 20938992)
- [Methionine deficiency co-treated with Choline deficiency co-treated with Folic Acid deficiency] results in increased methylation of RTKN gene (PMID 20938992)
- [Methionine deficiency co-treated with Choline deficiency co-treated with Folic Acid deficiency] results in decreased methylation of RTL6 gene (PMID 20938992)
- [Methionine deficiency co-treated with Choline deficiency co-treated with Folic Acid deficiency] results in decreased methylation of RTN4 gene (PMID 20938992)
- [Methionine deficiency co-treated with Choline deficiency co-treated with Folic Acid deficiency] results in increased expression of RTN4 mRNA (PMID 20938992)
- [Methionine deficiency co-treated with Choline deficiency co-treated with Folic Acid deficiency] results in decreased expression of RTP3 mRNA (PMID 20938992)
- [Methionine deficiency co-treated with Choline deficiency co-treated with Folic Acid deficiency] results in decreased methylation of RUFY2 gene (PMID 20938992)
- [Methionine deficiency co-treated with Choline deficiency co-treated with Folic Acid deficiency] results in increased methylation of RUNDC3A gene (PMID 20938992)
- [Methionine deficiency co-treated with Choline deficiency co-treated with Folic Acid deficiency] results in increased expression of RUNX1 mRNA (PMID 20938992)
- [Methionine deficiency co-treated with Choline deficiency co-treated with Folic Acid deficiency] results in increased methylation of RUNX1 gene (PMID 20938992)
- [Methionine deficiency co-treated with Choline deficiency co-treated with Folic Acid deficiency] results in increased expression of RUNX1T1 mRNA (PMID 20938992)
- [Methionine deficiency co-treated with Choline deficiency co-treated with Folic Acid deficiency] results in increased expression of RUNX2 mRNA (PMID 20938992)
- [Methionine deficiency co-treated with Choline deficiency co-treated with Folic Acid deficiency] results in increased expression of RWDD2A mRNA (PMID 20938992)
- [Methionine deficiency co-treated with Choline deficiency co-treated with Folic Acid deficiency] results in increased methylation of RXRA gene (PMID 20938992)
- [Methionine deficiency co-treated with Choline deficiency co-treated with RXRA gene mutant form] results in increased expression of SREBF2 mRNA (PMID 18952117)
- [Methionine deficiency co-treated with Choline deficiency co-treated with RXRA gene mutant form] results in increased expression of TNF mRNA (PMID 18952117)
- [Methionine deficiency co-treated with Choline deficiency co-treated with Folic Acid deficiency] results in increased expression of RYR1 mRNA (PMID 20938992)
- [Methionine deficiency co-treated with Choline deficiency co-treated with Folic Acid deficiency] results in decreased methylation of RYR2 gene (PMID 20938992)
- [Dietary Fats co-treated with Choline deficiency] results in increased expression of S100A11 mRNA (PMID 29246445)
- [Methionine deficiency co-treated with Choline deficiency co-treated with Folic Acid deficiency] results in increased expression of S100A11 mRNA (PMID 20938992)
- [Methionine deficiency co-treated with Choline deficiency co-treated with Folic Acid deficiency] results in increased expression of S100A14 mRNA (PMID 20938992)
- [Choline deficiency co-treated with Folic Acid deficiency] results in increased expression of S100A4 mRNA (PMID 23439872)
- [Methionine deficiency co-treated with Choline deficiency co-treated with Folic Acid deficiency] results in increased expression of S100A4 mRNA (PMID 20938992)
- [Methionine deficiency co-treated with Choline deficiency co-treated with Folic Acid deficiency] results in increased expression of S100A6 mRNA (PMID 20938992)
- [Choline deficiency co-treated with Folic Acid deficiency co-treated with Methionine deficiency] results in increased expression of S100A8 mRNA (PMID 29127188)
- [Methionine co-treated with Choline co-treated with Folic Acid co-treated with Betaine co-treated with Vitamin B 12 co-treated with Zinc co-treated with Phenobarbital] results in increased expression of S100A8 mRNA (PMID 33549593)
- [Methionine deficiency co-treated with Choline deficiency co-treated with Folic Acid deficiency] results in increased expression of S100A8 mRNA (PMID 20938992)
- [Methionine deficiency co-treated with Choline deficiency co-treated with Folic Acid deficiency] results in increased expression of S100A9 mRNA (PMID 20938992)
- [Methionine deficiency co-treated with Choline deficiency co-treated with Dietary Fats co-treated with cyanoginosin LR] results in increased expression of S100B protein (PMID 34416350)
- [Methionine deficiency co-treated with Choline deficiency co-treated with Folic Acid deficiency] results in increased expression of S100G mRNA (PMID 20938992)
- [Methionine deficiency co-treated with Choline deficiency co-treated with Folic Acid deficiency] results in decreased methylation of S1PR3 gene (PMID 20938992)
- [Dietary Fats co-treated with Choline deficiency] results in increased expression of SAA3 mRNA (PMID 29246445)
- [Methionine deficiency co-treated with Choline deficiency co-treated with Folic Acid deficiency] results in increased methylation of SACS gene (PMID 20938992)
- [Methionine deficiency co-treated with Choline deficiency co-treated with Folic Acid deficiency] results in decreased methylation of SAFB2 gene (PMID 20938992)
- [Methionine deficiency co-treated with Choline deficiency co-treated with Folic Acid deficiency] results in decreased methylation of SALL1 gene (PMID 20938992)
- [Methionine deficiency co-treated with Choline deficiency co-treated with Folic Acid deficiency] results in decreased methylation of and results in increased expression of SAMD14 (PMID 20938992)
- [Methionine deficiency co-treated with Choline deficiency co-treated with Folic Acid deficiency] results in increased expression of SAMD14 mRNA (PMID 20938992)
- [Methionine deficiency co-treated with Choline deficiency co-treated with Folic Acid deficiency] results in increased methylation of SAMD14 gene (PMID 20938992)
- [Methionine deficiency co-treated with Choline deficiency co-treated with Folic Acid deficiency] results in decreased methylation of SAMD4 gene (PMID 20938992)
- [Methionine deficiency co-treated with Choline deficiency co-treated with Folic Acid deficiency] results in increased methylation of SAMD8 gene (PMID 20938992)
- [Methionine deficiency co-treated with Choline deficiency co-treated with Folic Acid deficiency] results in increased expression of SAMM50 mRNA (PMID 20938992)
- [Methionine deficiency co-treated with Choline deficiency co-treated with Folic Acid deficiency] results in decreased expression of SAP18 mRNA (PMID 20938992)
- [Methionine deficiency co-treated with Choline deficiency co-treated with Folic Acid deficiency] results in decreased methylation of SAP30BP gene (PMID 20938992)
- [Methionine deficiency co-treated with Choline deficiency co-treated with Folic Acid deficiency] results in increased methylation of SAP30L gene (PMID 20938992)
- [Methionine deficiency co-treated with Choline deficiency co-treated with Folic Acid deficiency] results in decreased methylation of SAR1A gene (PMID 20938992)
- [Methionine deficiency co-treated with Choline deficiency co-treated with Folic Acid deficiency] results in increased methylation of SART1 gene (PMID 20938992)
- [Methionine deficiency co-treated with Choline deficiency co-treated with Folic Acid deficiency] results in increased expression of SAT1 mRNA (PMID 20938992)
- [Methionine deficiency co-treated with Choline deficiency co-treated with Folic Acid deficiency] results in increased expression of SBNO2 mRNA (PMID 20938992)
- [Methionine deficiency co-treated with Choline deficiency co-treated with Folic Acid deficiency] results in increased expression of SBSN mRNA (PMID 20938992)
- [Methionine deficiency co-treated with Choline deficiency co-treated with Folic Acid deficiency] results in increased methylation of SCAF11 gene (PMID 20938992)
- [Methionine deficiency co-treated with Choline deficiency co-treated with Folic Acid deficiency] results in increased expression of SCAMP5 mRNA (PMID 20938992)
- [Methionine deficiency co-treated with Choline deficiency co-treated with Folic Acid deficiency] results in decreased methylation of SCAND1 gene (PMID 20938992)
- [Methionine deficiency co-treated with Choline deficiency co-treated with Folic Acid deficiency] results in increased expression of SCARA3 mRNA (PMID 20938992)
- [Methionine deficiency co-treated with Choline deficiency co-treated with Folic Acid deficiency] results in increased expression of SCARA5 mRNA (PMID 20938992)
- [Methionine deficiency co-treated with Choline deficiency co-treated with Folic Acid deficiency] results in increased methylation of SCARB1 gene (PMID 20938992)
- [Methionine deficiency co-treated with Choline deficiency co-treated with Folic Acid deficiency] results in increased methylation of SCARB2 gene (PMID 20938992)
- [Dietary Fats co-treated with Choline deficiency] results in decreased expression of SCARNA6 mRNA (PMID 29246445)
- [Methionine deficiency co-treated with Choline deficiency co-treated with Folic Acid deficiency] results in increased expression of SCCPDH mRNA (PMID 20938992)
- 5-(3-methoxy-5-(4-methoxystyryl)phenoxy)-2,2-dimethylpentanoic acid analog inhibits the reaction [[Methionine deficiency co-treated with Choline deficiency] results in increased expression of SCD1 mRNA] (PMID 30745416)
- 5-(3-methoxy-5-(4-methoxystyryl)phenoxy)-2,2-dimethylpentanoic acid analog inhibits the reaction [[Methionine deficiency co-treated with Choline deficiency] results in increased expression of SCD1 protein] (PMID 30745416)
- alisol A 24-acetate inhibits the reaction [[Methionine deficiency co-treated with Choline deficiency] results in increased expression of SCD1 protein] (PMID 27773935)
- Chenodeoxycholic Acid inhibits the reaction [[Methionine deficiency co-treated with Choline deficiency] results in increased expression of SCD1 protein] (PMID 27773935)
- [Choline deficiency co-treated with Folic Acid deficiency co-treated with Methionine deficiency] results in decreased expression of SCD1 mRNA (PMID 29127188)
- [Choline deficiency co-treated with Methionine deficiency] results in decreased expression of SCD1 mRNA (PMID 25178843)
- [Methionine deficiency co-treated with Choline deficiency] results in increased expression of SCD1 mRNA (PMID 30745416)
- [Methionine deficiency co-treated with Choline deficiency] results in increased expression of SCD1 protein (PMID 27773935, 30745416)
- pregna-4,17-diene-3,16-dione inhibits the reaction [alisol A 24-acetate inhibits the reaction [[Methionine deficiency co-treated with Choline deficiency] results in increased expression of SCD1 protein]] (PMID 27773935)
- [Smoke co-treated with Methionine deficiency co-treated with Choline deficiency co-treated with Dietary Fats] results in decreased expression of SCD1 mRNA (PMID 31678261)
- [Methionine deficiency co-treated with Choline deficiency co-treated with Folic Acid deficiency] results in increased expression of SCD2 mRNA (PMID 20938992, 22872676)
- [Methionine deficiency co-treated with Choline deficiency co-treated with Folic Acid deficiency] results in decreased methylation of SCFD1 gene (PMID 20938992)
- [Methionine deficiency co-treated with Choline deficiency co-treated with Folic Acid deficiency] results in increased expression of SCFD1 mRNA (PMID 20938992)
- [Methionine deficiency co-treated with Choline deficiency co-treated with Folic Acid deficiency] results in increased expression of SCFD2 mRNA (PMID 20938992)
- [Methionine deficiency co-treated with Choline deficiency co-treated with Folic Acid deficiency] results in decreased methylation of SCHIP1 gene (PMID 20938992)
- [Methionine deficiency co-treated with Choline deficiency co-treated with Folic Acid deficiency] results in increased expression of SCLY mRNA (PMID 20938992)
- [Methionine deficiency co-treated with Choline deficiency co-treated with Folic Acid deficiency] results in decreased methylation of SCN5A gene (PMID 20938992)
- [Methionine deficiency co-treated with Choline deficiency co-treated with Folic Acid deficiency] results in decreased methylation of SCN8A gene (PMID 20938992)
- [Methionine deficiency co-treated with Choline deficiency co-treated with Folic Acid deficiency] results in decreased methylation of SCRT1 gene (PMID 20938992)
- [Methionine deficiency co-treated with Choline deficiency co-treated with Folic Acid deficiency] results in increased expression of SCUBE1 mRNA (PMID 20938992)
- [Methionine deficiency co-treated with Choline deficiency co-treated with Folic Acid deficiency] results in increased expression of SCX mRNA (PMID 20938992)
- [Methionine deficiency co-treated with Choline deficiency co-treated with Folic Acid deficiency] results in decreased methylation of SCYL1 gene (PMID 20938992)
- [Methionine deficiency co-treated with Choline deficiency co-treated with Folic Acid deficiency] results in decreased expression of SDC4 mRNA (PMID 20938992)
- [Methionine deficiency co-treated with Choline deficiency co-treated with Folic Acid deficiency] results in increased expression of SDCBP2 mRNA (PMID 20938992)
- [Methionine deficiency co-treated with Choline deficiency co-treated with Folic Acid deficiency] results in increased methylation of SDCCAG8 gene (PMID 20938992)
- [Methionine deficiency co-treated with Choline deficiency co-treated with Folic Acid deficiency] results in decreased methylation of SDF2L1 gene (PMID 20938992)
- [Methionine deficiency co-treated with Choline deficiency co-treated with Folic Acid deficiency] results in decreased expression of SDHA mRNA (PMID 20938992)
- [Methionine deficiency co-treated with Choline deficiency co-treated with Folic Acid deficiency] results in decreased methylation of SDHB gene (PMID 20938992)
- [Methionine deficiency co-treated with Choline deficiency co-treated with Folic Acid deficiency] results in increased methylation of SDK2 gene (PMID 20938992)
- [Methionine deficiency co-treated with Choline deficiency co-treated with Folic Acid deficiency] results in decreased expression of SDR9C7 mRNA (PMID 20938992)
- [Methionine deficiency co-treated with Choline deficiency co-treated with Folic Acid deficiency] results in increased methylation of SEC11A gene (PMID 20938992)
- [Methionine deficiency co-treated with Choline deficiency co-treated with Folic Acid deficiency] results in decreased methylation of SEC23B gene (PMID 20938992)
- 3,4,5,3',4'-pentachlorobiphenyl promotes the reaction [[Methionine deficiency co-treated with Choline deficiency] results in increased expression of SELE protein] (PMID 28973532)
- [Methionine deficiency co-treated with Choline deficiency] results in increased expression of SELE protein (PMID 28973532)
- [Methionine deficiency co-treated with Choline deficiency co-treated with Folic Acid deficiency] results in increased methylation of SELENOM gene (PMID 20938992)
- [Methionine deficiency co-treated with Choline deficiency co-treated with Folic Acid deficiency] results in increased expression of SELENON mRNA (PMID 20938992)
- 3,4,5,3',4'-pentachlorobiphenyl promotes the reaction [[Methionine deficiency co-treated with Choline deficiency] results in increased expression of SELP protein] (PMID 28973532)
- [Methionine deficiency co-treated with Choline deficiency co-treated with aroclor 1260] results in increased expression of SELP protein (PMID 28163111)
- [Methionine deficiency co-treated with Choline deficiency] results in increased expression of SELP protein (PMID 28973532)
- [Methionine deficiency co-treated with Choline deficiency co-treated with Folic Acid deficiency] results in increased expression of SELPLG mRNA (PMID 20938992)
- [Methionine deficiency co-treated with Choline deficiency co-treated with Folic Acid deficiency] results in increased methylation of SEM1 gene (PMID 20938992)
- [Methionine deficiency co-treated with Choline deficiency co-treated with Folic Acid deficiency] results in decreased methylation of and results in increased expression of SEMA3B (PMID 20938992)
- [Methionine deficiency co-treated with Choline deficiency co-treated with Folic Acid deficiency] results in decreased methylation of SEMA3B gene (PMID 20938992)
- [Methionine deficiency co-treated with Choline deficiency co-treated with Folic Acid deficiency] results in increased expression of SEMA3B mRNA (PMID 20938992)
- [Methionine deficiency co-treated with Choline deficiency co-treated with Folic Acid deficiency] results in increased expression of SEMA3C mRNA (PMID 20938992)
- [Methionine deficiency co-treated with Choline deficiency co-treated with Folic Acid deficiency] results in increased methylation of SEMA3E gene (PMID 20938992)
- [Methionine deficiency co-treated with Choline deficiency co-treated with Folic Acid deficiency] results in increased expression of SEMA5A mRNA (PMID 20938992)
- [Methionine deficiency co-treated with Choline deficiency co-treated with Folic Acid deficiency] results in increased methylation of SEMA5A gene (PMID 20938992)
- [Methionine deficiency co-treated with Choline deficiency co-treated with Folic Acid deficiency] results in increased methylation of SEMA5B gene (PMID 20938992)
- [Methionine deficiency co-treated with Choline deficiency co-treated with Folic Acid deficiency] results in decreased methylation of SEMA6A gene (PMID 20938992)
- [Methionine deficiency co-treated with Choline deficiency co-treated with Folic Acid deficiency] results in decreased methylation of SEMA6C gene (PMID 20938992)
- [Methionine deficiency co-treated with Choline deficiency co-treated with Folic Acid deficiency] results in decreased methylation of SENP6 gene (PMID 20938992)
- [Methionine deficiency co-treated with Choline deficiency co-treated with Folic Acid deficiency] results in decreased methylation of SEPHS1 gene (PMID 20938992)
- [Methionine deficiency co-treated with Choline deficiency co-treated with Folic Acid deficiency] results in decreased expression of SEPHS2 mRNA (PMID 20938992)
- [Methionine deficiency co-treated with Choline deficiency co-treated with Folic Acid deficiency] results in decreased methylation of SERAC1 gene (PMID 20938992)
- [Methionine deficiency co-treated with Choline deficiency co-treated with Folic Acid deficiency] results in decreased methylation of SERGEF gene (PMID 20938992)
- [Dietary Fats co-treated with Choline deficiency] results in increased expression of SERPINA4-PS1 mRNA (PMID 29246445)
- [Methionine deficiency co-treated with Choline deficiency co-treated with Folic Acid deficiency] results in increased expression of SERPINB10 mRNA (PMID 20938992)
- [Methionine deficiency co-treated with Choline deficiency co-treated with Folic Acid deficiency] results in increased expression of SERPINB6A mRNA (PMID 20938992)
- [3,4,5,3',4'-pentachlorobiphenyl co-treated with Methionine deficiency co-treated with Choline deficiency] results in increased expression of SERPINE1 mRNA (PMID 28973532)
- 3,4,5,3',4'-pentachlorobiphenyl promotes the reaction [[Methionine deficiency co-treated with Choline deficiency] results in increased expression of SERPINE1 protein] (PMID 28973532)
- Fenofibrate inhibits the reaction [[Methionine deficiency co-treated with Choline deficiency] results in increased expression of SERPINE1 mRNA] (PMID 19593819)
- [Methionine deficiency co-treated with Choline deficiency co-treated with 3,4,5,3',4'-pentachlorobiphenyl] results in increased expression of SERPINE1 mRNA (PMID 28163111)
- [Methionine deficiency co-treated with Choline deficiency co-treated with aroclor 1260] affects the expression of SERPINE1 mRNA (PMID 28163111)
- [Methionine deficiency co-treated with Choline deficiency co-treated with Folic Acid deficiency] results in increased expression of SERPINE1 mRNA (PMID 20938992)
- [Methionine deficiency co-treated with Choline deficiency] results in increased expression of SERPINE1 mRNA (PMID 19593819)
- [Methionine deficiency co-treated with Choline deficiency] results in increased expression of SERPINE1 protein (PMID 19593819, 28973532)
- pirinixic acid inhibits the reaction [[Methionine deficiency co-treated with Choline deficiency] results in increased expression of SERPINE1 mRNA] (PMID 19593819)
- [Methionine deficiency co-treated with Choline deficiency co-treated with Folic Acid deficiency] results in increased expression of SERPINI1 mRNA (PMID 20938992)
- [Methionine deficiency co-treated with Choline deficiency co-treated with Folic Acid deficiency] results in decreased expression of SESN3 mRNA (PMID 20938992)
- [Methionine deficiency co-treated with Choline deficiency co-treated with Folic Acid deficiency] results in increased expression of SESTD1 mRNA (PMID 20938992)
- [Methionine deficiency co-treated with Choline deficiency co-treated with Folic Acid deficiency] results in increased methylation of SESTD1 gene (PMID 20938992)
- [Methionine deficiency co-treated with Choline deficiency co-treated with Folic Acid deficiency] results in increased methylation of SETD6 gene (PMID 20938992)
- [Methionine deficiency co-treated with Choline deficiency co-treated with Folic Acid deficiency] results in increased methylation of SETX gene (PMID 20938992)
- [Methionine deficiency co-treated with Choline deficiency co-treated with Folic Acid deficiency] results in increased methylation of SFMBT2 gene (PMID 20938992)
- [Methionine deficiency co-treated with Choline deficiency co-treated with Folic Acid deficiency] results in increased expression of SFN mRNA (PMID 20938992)
- [Methionine deficiency co-treated with Choline deficiency co-treated with Folic Acid deficiency] results in decreased methylation of SFRS16 gene (PMID 20938992)
- [Methionine deficiency co-treated with Choline deficiency co-treated with Folic Acid deficiency] results in increased expression of SFTPD mRNA (PMID 20938992)
- [Methionine deficiency co-treated with Choline deficiency co-treated with Folic Acid deficiency] results in increased expression of SFXN3 mRNA (PMID 20938992)
- [Methionine deficiency co-treated with Choline deficiency co-treated with Folic Acid deficiency] results in increased expression of SFXN4 mRNA (PMID 20938992)
- [Methionine deficiency co-treated with Choline deficiency co-treated with Folic Acid deficiency] results in increased expression of SGCB mRNA (PMID 20938992)
